MNXR115227: L-seryl-tRNASec selenium transferase

Reaction: an L-selenocysteinyl-[tRNAsec] + phosphate = selenophosphate + an L-seryl-[tRNAsec]
Not balanced or not checked.
EC numbers: 2.9.1.1 (L-seryl-tRNA(Sec) selenium transferase)

The same reaction in each source database:
- MetaCyc 2.9.1.1-RXN: selenophosphate + an L-seryl-[tRNAsec] => phosphate + an L-selenocysteinyl-[tRNAsec]
- ModelSEED rxn17739 (L-seryl-tRNASec selenium transferase; 2.9.1.1-RXN.c; L-selenocysteinyl-tRNASec synthase selenocysteine synthase; L-selenocysteinyl-tRNASel synthase; cysteinyl-tRNASec-selenium transferase; selenophosphate:L-seryl-tRNASec selenium transferase): Selenophosphate + L-seryl-SEC-tRNAs = Phosphate + 2 H+ + Charged-SEC-tRNAs
